Alternate Carbon source in Shigella flexneri 2a str. 2457T
Subsystem of iS_1188, a genome-scale metabolic model of Shigella flexneri 2a str. 2457T. It holds 4 reactions and 6 genes.

reaction | equation | compartment | EC | gene rule | PMID
ACGALptspp: N-Acetyl-D-galactosamine transport via PEP:Pyr PTS  (periplasm) | N-Acetyl-D-galactosamine [periplasm] + Phosphoenolpyruvate [cytosol] => N Acetyl D galactosamine 6 phosphate [cytosol] + Pyruvate [cytosol] | several | - | agaV [S3383] and agaW [S3384] and agaE [S3385] and agaF [S3386] | -
ACGAL6PISO: D Galactosamine 6 phosphate isomerase | N Acetyl D galactosamine 6 phosphate + H2O => D Galactosamine 6 phosphate + Ammonium | cytosol | - | agaI [S3393] | -
GALAM6PISO: N Acetyl D Galactosamine 6 phosphate isomerase | D Galactosamine 6 phosphate + H2O => Ammonium + D-Tagatose 6-phosphate | cytosol | 5.3.1.- | agaI [S3393] | -
RAFHpp: Raffinose hydrolase | H2O + Raffinose => D-Fructose + Melibiose | periplasm | 3.2.1.26 | S2470 | -